acetone degradation III (to propane-1,2-diol)
Source: HumanCyc, through Pathway Commons. Organism: Homo sapiens.
These relations were computed from reaction records, so a cited paper may support only one of the underlying steps.

Relations between its molecules:
Each of CYP2A6, CYP2S1, CYP2U1, CYP4X1 catalyses a step that precedes the step catalysed by AKR1B10.
CYP2E1 catalyses a step that precedes the step catalysed by AKR1B10 [PMID 8627510].
acetone is consumed under control of CYP2A6, CYP2S1, CYP2U1, CYP4X1; CYP2E1 [PMID 1537826, 8627510, 8853285, 15576447, 16037240].
hydroxyacetone is consumed under control of AKR1B10.
acetone is used to produce hydroxyacetone [PMID 1537826, 8853285, 16037240].
hydroxyacetone is used to produce (S)-propane-1,2-diol [PMID 1537826, 9823300, 12071861].
AKR1B10 controls production of (S)-propane-1,2-diol.
Each of CYP2A6, CYP2S1, CYP2U1, CYP4X1 controls production of hydroxyacetone.
CYP2E1 controls production of hydroxyacetone [PMID 1537826, 8627510, 8853285, 16037240].

Genes (6): AKR1B10, CYP2A6, CYP2E1, CYP2S1, CYP2U1, CYP4X1
Small molecules (3): (S)-propane-1,2-diol; acetone; hydroxyacetone